# Glycosyltransferase family 8
Organism: Homo sapiens
Source: HGNC, mainclass

Members (10):
- GLT8D1, GLT8D2, GXYLT1, GXYLT2, GYG1, GYG2, LARGE1, LARGE2, RXYLT1, XXYLT1